SynGO synapse annotation of Scamp5
Organism: Rattus norvegicus
Type: Gene Ontology causal activity model
Rationale: In this study, Fernández-Chacón et al. performed subcellular fractionation of rat brain observed co-enrichment of SCAMP5 with synaptic vesicles. 6/2/2018 Pim - Based on the known transmembrane topology of the protein, the "integral component of ... membrane" term was chosen.. Experimental description: Subcellular f fractionation optimized for the enrichment of synaptic vesicles. Rat brain fractionations were performed basically as described by Huttner et al. (1983) and Butz et al. (1999).
Gene products: Scamp5

Annotated activities:
1. activity of Scamp5 [PMID 11050114]
   occurs in: synaptic vesicle membrane (part of brain) [PMID 11050114]